Organism: Homo sapiens
Source: UniProt tissue, tissue

Members (9):
- COL17A1, CYP4F8, IL20, KLK6, LAMP3, PAX2, TMIGD2, UPK2, UPK3A

Category: Ureter